# perfluorononanoic acid
Type: chemical
Organism: Homo sapiens
Identifier: CHEBI:38397

Targets:
- perfluorononanoic acid (chemical) up-regulates the activity of PPARD by chemical activation. PMID 31332417
- perfluorononanoic acid (chemical) down-regulates the activity of AR by chemical inhibition. PMID 23764977